MNXR173518: NADPH:quinone oxidoreductase

Reaction: a quinol + NADP(+) = C15602 + NADPH
Not balanced or not checked.
EC numbers: 1.6.5.10 (NADPH dehydrogenase (quinone)); 1.6.5.2 (NAD(P)H dehydrogenase (quinone))

The same reaction in each source database:
- ModelSEED rxn15674 (NADPH:quinone oxidoreductase; R07359): NADPH + H+ + C15602 = NADP + p-Hydroquinone
